Organism: Arabidopsis thaliana
Source: miRTarBase

Repressed targets (1):
- LAC7, laccase 7: qRT-PCR (Functional MTI (Weak)), PMID 18408011

microRNA: ath-miR857
